Carvedilol Metabolic pathway - Part 1 (PW125905)

Organism: Homo sapiens
Category: Metabolic

Summary
Carvedilol can be hydroxlated at the 1 position by CYP2D6, CYP1A2, or CYP1A1 to form 1-hydroxypheylcarvedilol; at the 4 position by CYP2D6, CYP2E1, CYP2C9, or CYP3A4 to form 4'-hydroxyphenylcarvedilol; at the 5 position by CYP2D6, CYP2C9, or CYP3A4 to form 5'-hydroxyphenylcarvedilol; and at the 8 position by CYP1A2, CYP3A4, and CYP1A1 to form 8-hydroxycarbazolylcarvedilol. Carvedilol can also be demethylated by CYP2C9, CYP2D6, CYP1A2, or CYP2E1 to form O-desmethylcarvedilol. Carvedilol and its metabolites may undergo further sulfate conjugation or glucuronidation before elimination. Carvedilol can be O-glucuronidated by UGT1A1, UGT2B4, and UGT2B7 to form carvedilol glucuronide. (DrugBank) Reactions associated with Carvedilol are attached as a sub-pathway (Carvedilol Metabolic pathway - Part 2)

Proteins
Bile salt export pump (ABCB11, O95342); Cytochrome P450 1A2 (CYP1A2, P05177); Cytochrome P450 3A4 (CYP3A4, P08684); Cytochrome P450 1A1 (CYP1A1, P04798); Cytochrome P450 2D6 (CYP2D6, P10635); Cytochrome P450 2E1 (CYP2E1, P05181); Cytochrome P450 2C9 (CYP2C9, P11712)

Compounds and other labels in the diagram
Carvedilol; O-Desmethylcarvedilol